Organism: Mus musculus
Source: miRTarBase
Content: experimentally tested microRNA to target interactions; genes are those of the organism named

Weak evidence from HITS-CLIP聽, PMID 24038734 (2):
- Ankrd69 (ankyrin repeat domain 69)
- Hps3 (HPS3, biogenesis of lysosomal organelles complex 2 subunit 1)

microRNA: hsa-miR-487a-3p
